Reaction: ATP + 4-Aminobenzoate <-> Diphosphate + 4-Aminobenzoyl-AMP (SABIO-RK)

Aspergillus fumigatus: Acid--amino-acid ligases (peptide synthases) (EC 6.3.2), fmqA (Q4WLW5). Source: Anthranilate-activating modules from fungal nonribosomal peptide assembly lines (PMID 20225828).
  - 4-Aminobenzoate + ATP => Diphosphate + 4-Aminobenzoyl-AMP; rate law Michaelis-Menten; recombinant; 25 °C; concentration(4-Aminobenzoate) 0 to 0.005 M, kcat/Km(4-Aminobenzoate) 21.67 M^-1 s^-1, Km(4-Aminobenzoate) 0.0019 ± 0.00013 M, kcat 0.0405 ± 0.001167 s^-1, concentration(unknown compound) 5e-06 M, Vmax 2e-11 ± 5.833e-13 mol/s